# C1y-C1y:*-*:C1x+C5a+N1y-C1x+C5a+N1y
KEGG reaction class RC02146 (atom-type changes at the reaction centre, the different atoms and the matched atoms)

Substrate-product pairs
Cinchoninone / Cinchonidinone

Reactions
Cinchonidinone <=> Cinchoninone (R08560)
